Reaction: Reduced acceptor + 2-oxoglutarate + 2 O2 + fumitremorgin B = CO2 + succinate + verruculogen + Acceptor + H2O
Not balanced or not checked.
Compounds:
- Reduced acceptor (MNXM1102419; keggC:C00030)
- 2-oxoglutarate (MNXM1368744; chebi:16810), C5H4O5, charge -2, SMILES O=C([O-])CCC(=O)C(=O)[O-]
- O2 (MNXM735438; chebi:15379), O2, charge 0, SMILES O=O
- fumitremorgin B (MNXM737933; chebi:64531), C27H33N3O5, charge 0, SMILES COC1=CC=C2C(=C1)N(CC=C(C)C)C1=C2[C@H](O)[C@@]2(O)C(=O)N3CCC[C@H]3C(=O)N2[C@H]1C=C(C)C
- CO2 (MNXM13; chebi:16526), CO2, charge 0, SMILES O=C=O
- succinate (MNXM25; chebi:30031), C4H4O4, charge -2, SMILES O=C([O-])CCC(=O)[O-]
- verruculogen (MNXM88821; chebi:72765), C27H33N3O7, charge 0, SMILES COC1=CC2=C(C=C1)C1=C3[C@H](CC(C)(C)OO[C@H](C=C(C)C)N23)N2C(=O)[C@@H]3CCCN3C(=O)[C@]2(O)[C@H]1O
- Acceptor (MNXM8975; keggC:C00028)
- H2O (WATER; mnx:WATER), H2O, charge 0, SMILES [H]O[H]

The same reaction in each source database:
- KEGG: Fumitremorgin B + 2-Oxoglutarate + 2 Oxygen + Reduced acceptor <=> Verruculogen + Succinate + CO2 + H2O + Acceptor

Names: fumitremorgin B,2-oxoglutarate:oxygen oxidoreductase (verruculogen-forming); verruculogen synthase
EC numbers: 1.14.11.38 (verruculogen synthase)
Source identifiers: KEGG R10445
MetaNetX MNXR113786
